WIPF1: pathway-derived functional interactions
Reactome functional interaction network. Organism: Homo sapiens.

WIPF1 is acted on by [catalysis] PTK2.
WIPF1 is functionally linked, without direction, to [same complex, shared input] ACTB, ACTG1, ACTR2, ACTR3, ARPC1A, ARPC1B, ARPC2, ARPC3, ARPC4, ARPC5, CDC42, FCER1A, FCER1G, GRB2, IGHE, LYN, MS4A2, NCK1, NCKIPSD, SYK, WAS, WASL.